Organism: Homo sapiens

Regulation collected from pathway and interaction resources:
E2F4 (Transcription factor E2F4) regulates transcription of [this gene product] [HTRIdb; PMID 17531812]

Intercellular roles and location: ecm, ligand

Target: PMCHL1
Identifier: Q16048
Protein name: Putative pro-MCH-like protein 1